iEC1349_Crooks: Valine, leucine, and isoleucine metabolism
Organism: Escherichia coli ATCC 8739
16 reactions and 15 genes.
The model file names no subsystems; reactions are grouped by the subsystem or pathway that their identifiers have in BiGG, VMH, KEGG or MetaCyc, so a group may be only a fragment of its pathway.

reaction | equation | compartment | EC | gene rule | PMID
Dihydroxy-acid dehydratase (2,3-dihydroxy-3-methylbutanoate) | (R)-2,3-Dihydroxy-3-methylbutanoate => 3-Methyl-2-oxobutanoate + H2O | cytosol | 4.2.1.9 | ECOLC_RS22835 | -
2-isopropylmalate synthase | 3-Methyl-2-oxobutanoate + Acetyl-CoA + H2O => 3-Carboxy-3-hydroxy-4-methylpentanoate + CoA + H+ | cytosol | 2.3.3.13 | ECOLC_RS19235 | -
2-isopropylmalate hydratase | 2-Isopropylmaleate + H2O <=> 3-Carboxy-3-hydroxy-4-methylpentanoate | cytosol | 4.2.1.33 | ECOLC_RS19250 and ECOLC_RS19245 | -
Valine transaminase | 2-Oxoglutarate + L-Valine <=> 3-Methyl-2-oxobutanoate + L-Glutamate | cytosol | 2.6.1.42, 2.6.1.6 | ECOLC_RS22840 | -
Valine-pyruvate aminotransferase | 3-Methyl-2-oxobutanoate + L-Alanine <=> Pyruvate + L-Valine | cytosol | 2.6.1.66 | ECOLC_RS00740 | -
2-aceto-2-hydroxybutanoate synthase | 2-Oxobutanoate + H+ + Pyruvate => (S)-2-Aceto-2-hydroxybutanoate + CO2 | cytosol | 2.2.1.6 | (ECOLC_RS00165 and ECOLC_RS00160) or (ECOLC_RS19220 and ECOLC_RS19215) | -
Ketol-acid reductoisomerase (2-Acetolactate) | (S)-2-Aceto-2-hydroxybutanoate + H+ + NADPH <=> (R)-2,3-Dihydroxy-3-methylpentanoate + NADP+ | cytosol | 1.1.1.86 | ECOLC_RS22820 | -
Dihydroxy-acid dehydratase (2,3-dihydroxy-3-methylpentanoate) | (R)-2,3-Dihydroxy-3-methylpentanoate => (S)-3-Methyl-2-oxopentanoate + H2O | cytosol | 4.2.1.9 | ECOLC_RS22835 | -
Isoleucine transaminase | 2-Oxoglutarate + L-Isoleucine <=> (S)-3-Methyl-2-oxopentanoate + L-Glutamate | cytosol | 2.6.1.42 | ECOLC_RS22840 | -
Leucine transaminase (irreversible) | 4-Methyl-2-oxopentanoate + L-Glutamate => 2-Oxoglutarate + L-Leucine | cytosol | 2.6.1.42, 2.6.1.6, 2.6.1.67 | ECOLC_RS22840 or ECOLC_RS21365 | -
Acetolactate synthase | H+ + 2 Pyruvate => (S)-2-Acetolactate + CO2 | cytosol | 2.2.1.6 | (ECOLC_RS00165 and ECOLC_RS00160) or (ECOLC_RS19220 and ECOLC_RS19215) | -
Ketol-acid reductoisomerase (2,3-dihydroxy-3-methylbutanoate) | (R)-2,3-Dihydroxy-3-methylbutanoate + NADP+ <=> (S)-2-Acetolactate + H+ + NADPH | cytosol | 1.1.1.86, 1.1.1.383 | ECOLC_RS22820 | -
3-isopropylmalate dehydrogenase | 3-Carboxy-2-hydroxy-4-methylpentanoate + NAD+ => 3-Carboxy-4-methyl-2-oxopentanoate + H+ + NADH | cytosol | 1.1.1.85 | ECOLC_RS19240 | -
2-Oxo-4-methyl-3-carboxypentanoate decarboxylation | 3-Carboxy-4-methyl-2-oxopentanoate + H+ => 4-Methyl-2-oxopentanoate + CO2 | cytosol | 1.1.1.85 | none (spontaneous) | -
3-isopropylmalate dehydratase | 3-Carboxy-2-hydroxy-4-methylpentanoate <=> 2-Isopropylmaleate + H2O | cytosol | 4.2.1.33 | ECOLC_RS19250 and ECOLC_RS19245 | -
L-threonine deaminase | L-Threonine => 2-Oxobutanoate + Ammonium | cytosol | 4.3.1.19 | ECOLC_RS03085 or ECOLC_RS22830 | -